Arpin mouse PMID:39298260
GO-CAM causal activity model. Organism: Mus musculus.

Steps, upstream to downstream:
1. activity of Arpin [sequence similarity: PMID 39298260]
   is causally upstream of or within muscle contraction [sequence similarity: PMID 39298260]
2. activity of Arpin [direct assay: PMID 39298260]
   occurs in: endothelial cell [PMID 39298260]
3. activity of Arpin [direct assay: PMID 39298260]
   is causally upstream of or within response to cytokine [direct assay: PMID 39298260]
4. activity of Arpin [sequence similarity: PMID 39298260]
   is causally upstream of or within step 5 (regulation of vascular permeability) [sequence similarity: PMID 39298260]
5. regulation of vascular permeability
   occurs in: endothelial cell [PMID 39298260]
6. activity of Arpin [sequence similarity: PMID 39298260]
   is causally upstream of or within step 7 (muscle cell development) [sequence similarity: PMID 39298260]
7. muscle cell development
   occurs in: actomyosin [PMID 39298260]
8. activity of Arpin [sequence similarity: PMID 39298260]
   is causally upstream of or within actin filament organization [sequence similarity: PMID 39298260]
9. activity of Arpin [mutant phenotype: PMID 39298260]
   is causally upstream of or within step 10 (blood vessel development) [mutant phenotype: PMID 39298260]
10. blood vessel development
   occurs in: lung [PMID 39298260]
11. activity of Arpin [mutant phenotype: PMID 39298260]
   is causally upstream of or within actin filament bundle assembly [mutant phenotype: PMID 39298260]
Other statements:
- Arpin
- molecular_function
- muscle contraction

Gene products: Arpin